Organism: Saccharomyces cerevisiae S288C
Source: YHTP2008, clusters from affinity purification and mass spectrometry

Subunits:
- ASN1
- ASN2

Complex: High-throughput cluster 230